Candidate Homo sapiens genes, from OCR of the figure and alias matching: SLC1A2, GRM5, MSN, GRM2

Caption: In Huntington’s disease (HD), mHtt expression results in altered corticostriatal synaptic function by synergizing glutamatergic and dopaminergic signaling, which increases intracellular Ca2+ mobilization and leads to excitotoxicity. This model bypasses the cascade of molecular signaling pathways and illustrates the ‘end result’ of mHtt-mediated dysfunction of each pathway. Solid lines represent augmented function and dashed lines illustrate reduced function, respectively. Dopamine release from the substantia nigra pars compacta stimulates D1 receptors on direct pathway MSNs and augments N-methyl-d-aspartate (NMDA)-mediated (NR2A) glutamate activity. TBZ inhibits dopamine release and probably attenuates this response. Activation of D2 receptor-mediated inhibition of glutamate release from presynaptic terminals is reduced in HD. Similarly, mGluR2 feedback-inhibition of glutamate release is also altered. Recent evidence has revealed that synaptic NR2A NMDA receptor signaling is not disrupted in HD and is in fact prosurvival, although the role of altered D1 activity on NR2A activity has not been fully elucidated. Therefore, it is conceivable that D1 activity results in pathological changes to NR2A function. Binding of mHtt sensitizes InsP3R1 to InsP3, resulting in supernormal Ca2+ release from the ER upon mGluR5 activation. Elevated intracellular Ca2+ is also caused by altered VGCC function. Moreover, mHtt expression potentiates NR2B NMDA receptor-mediated responses and further increases Ca2+ levels. Dysfunction and reduced expression of GLT1 impedes glutamate uptake from the synaptic cleft. Huntexil® (NeruoSearch A/S, Denmark), a dopamine stabilizer and D2 modulator, demonstrated efficacy in human HD clinical trials. The mGluR2 agonist LY39268 and mGluR5 antagonist MPEP have shown promise in mouse models of HD. Low-dose MMT, which preferentially blocks NR2B activity, and ceftriaxone, which increases expression of GLT1, have also been successful in preclinical trials with HD mouse models. Taken together, mHtt results in a potentiated bombardment of glutamate-mediated excitotoxic cascades in MSNs.ER: Endoplasmic reticulum; GLT: Glutamate transporter; InsP3: Inositol (1,4,5)-triphosphate; InsP3R: Inositol (1,4,5)-triphosphate receptor; mGluR: Metabotropic glutamate receptor; mHtt: Mutant huntingtin; MMT: Memantine; MPEP: 2-methyl-6-(phenylethynyl)-pyridine; MSN: Medium spiny neuron; TBZ: Tetrabenazine; VGCC: Voltage-gated Ca2+.
Paper: Corticostriatal circuit dysfunction in Huntington’s disease: intersection of glutamate, dopamine and calcium. Benjamin Ray Miller, et al. Future Neurol. ;5(5):735-756. PMC3184508, F2
Pathway figure: Corticostriatal circuit dysfunction in Huntington’s disease: intersection of glutamate, dopamine and calcium
